# N-propylnorapomorphine
Type: synthetic organic

Targets:
- D1 receptor [DRD1] (agonist, full agonist; pKi 7.4; human; PMID 1826762)
- D5 receptor [DRD5] (agonist, full agonist; pKi 5.9; human; PMID 1826762)